Organisms with evidence: Rattus norvegicus, Saccharomyces cerevisiae, Histoplasma capsulatum, Homo sapiens, Arabidopsis thaliana
Source: MetaCyc

Reaction steps:
1. stearoyl-CoA + 2 ferrocytochrome b5 + oxygen + 2 H+ => oleoyl-CoA + 2 ferricytochrome b5 + 2 H2O (EC 1.14.19.1)
   enzyme: stearoyl-CoA Δ9-desaturase [Rattus norvegicus], encoded by Scd1 (P07308); cofactors: Fe2+; located in endoplasmic reticulum membrane
   enzyme: stearoyl-CoA 9-desaturase [Saccharomyces cerevisiae], encoded by OLE1 (YGL055W); located in endoplasmic reticulum membrane
   enzyme: stearoyl-CoA 9-desaturase [Ajellomyces capsulatus], encoded by OLE1 (Q12618)
2. oleoyl-CoA + H2O => H+ + oleate + coenzyme A (EC 3.1.2.2)
   enzyme: oleoyl-CoA hydrolase [Homo sapiens], encoded by ACOT1 (Q86TX2); located in cytosol, cytoplasm
   enzyme: oleoyl-CoA thioesterase [Arabidopsis thaliana], encoded by ACH2 (At1g01710)
   enzyme: oleoyl-CoA hydrolase [Homo sapiens], encoded by ACOT2 (P49753); located in mitochondrion, mitochondrial lumen, peroxisome
   enzyme: oleoyl-CoA hydrolase [Homo sapiens], encoded by ACOT4 (Q8N9L9); located in peroxisome

Genes (6): Scd1, OLE1, ACOT1, ACH2, ACOT2, ACOT4

This is the pathway oleate biosynthesis II (animals and fungi)

Identifier: PWY-5996
Pathway class: Oleate Biosynthesis
Linked pathways: stearoyl-CoA -> stearate biosynthesis III (fungi)
Expected taxonomic range: Opisthokonta

Summary:
Unsaturated fatty acids are essential for all eukaryotes; they are key components of cellular membranes and are used for energy storage. While most eukaryotes can synthesize polyunsaturated fatty acids, Saccharomyces cerevisiae can only form monounsaturated fatty acids, primarily palmitoleate (16:l) and oleate (18:1) (palmitoleate biosynthesis IV (fungi and animals) and oleate biosynthesis II (animals and fungi)). 

The monounsaturated fatty acids, palmitoleate (16:l) and oleate (18:1) are formed by the introduction of a single carbon - carbon double bond into the saturated fatty acyl-CoA, palmitoyl and stearoyl-CoA, respectively. OLE1 encodes the sole S. cerevisiae delta-9 fatty acid desaturase, an ER membrane-bound protein that is required for the production of monounsaturated fatty acids [PMID 1978720]. Ole1p catalyzes the formation of a double bond between carbons 9 and 10 (denoted by delta-9) in the cis configuration. Other fungi and eukaryotes have additional fatty acid desaturases that can produce double bonds in the delta12 and delta15 position. 

The Ole1p sequence is similar to homologs in rat and human (SCD1) over the majority of the protein, including a cluster of histidine residues that coordinate the binding of a diiron-oxo prosthetic group within the catalytic site (reviewed in [PMID 16920014]). The rat and yeast proteins are similar enough that exogenously expressed rat protein can rescue an ole1 null mutant [PMID 1978720]. However, Ole1p has an additional C-terminal, 113 amino acid extension (relative to the rat protein), which encodes a cytochrome b5-like domain not found in mammalian desaturases. In animal cells, cytochrome b5 is thought to be the electron donor for fatty acid desaturation. In contrast, the yeast cytochrome b5 (Cyb5) is dispensable for the synthesis of unsaturated fatty acids because Ole1p contains inherent electron donor activity. The rat protein is unable to rescue an ole1 cyb5 double mutant [PMID 8530368].

OLE1 is highly regulated at the levels of both transcription and mRNA stability (reviewed in [PMID 16920014] and [PMID 17087771]). OLE1 transcription is decreased in response to high fatty acid levels [PMID 2687232, 1556107] and increased in response to low oxygen [PMID 10318903] and low temperature [PMID 11855848]. Much of the transcriptional regulation is mediated by two homologous ER membrane-bound transcription factors, Spt23p and Mga2p. In response to stimuli, both Spt23p and Mga2p are activated by ubiquitin-dependent processing into their soluble forms, and then targeted to the nucleus [PMID 9927444, 11007476, 11557770]. Independent of the transcriptional regulation, OLE1 mRNA is also stabilized under fatty acid free conditions and destabilized when fatty acids are added to the growth medium [PMID 8824209]. Mga2p, but not Spt23p, contributes to the regulation of OLE1 mRNA stability [PMID 15220333].
